Ligand: NNC55-0396
Type: synthetic organic

Targets:
- CatSper1 [CATSPER1] (channel blocker, inhibition, selective; pIC50 5.7; human; PMID 21412339, 21412338)
- CatSper1 [Catsper1] (channel blocker, inhibition; pIC50 5.6; mouse; PMID 21412339)
- CatSper2 [Catsper2] (channel blocker, inhibition; pIC50 4.6; mouse; PMID 21412339)
- CatSper2 [CATSPER2] (channel blocker, inhibition, selective; pIC50 5.7; human; PMID 21412339, 21412338)
- CatSper3 [Catsper3] (channel blocker, inhibition; pIC50 5.6; mouse; PMID 21412339)
- CatSper3 [CATSPER3] (channel blocker, inhibition; pIC50 5.7; human; PMID 21412339, 21412338)
- CatSper4 [Catsper4] (channel blocker, inhibition; pIC50 5.6; mouse; PMID 21412339)
- CatSper4 [CATSPER4] (channel blocker, inhibition, selective; pIC50 5.7; human; PMID 21412339, 21412338)